Rflnb (MGI:MGI:1923816)
GO-CAM causal activity model. Organism: Mus musculus.

Annotated activities:
- Rflnb has filamin binding [sequence orthology: GO_REF:0000008]
- Rflnb acts causally upstream of or within epithelial to mesenchymal transition [genetic interaction: PMID 21709252]
- Rflnb acts causally upstream of or within negative regulation of chondrocyte development [genetic interaction: PMID 24436304]
- Rflnb acts causally upstream of or within negative regulation of bone mineralization involved in bone maturation [genetic interaction: PMID 24436304]
- Rflnb acts causally upstream of or within actin filament bundle organization (occurs in chondrocyte) [genetic interaction: PMID 24436304]
- Rflnb acts causally upstream of or within skeletal system morphogenesis (results in morphogenesis of vertebral column) [genetic interaction: PMID 24436304]
- Rflnb acts causally upstream of or within actin cytoskeleton organization [genetic interaction: PMID 21709252]
Other statements:
- Rflnb (located in actin cytoskeleton) [direct assay: PMID 21709252]
- Rflnb (located in actin filament bundle (part of chondrocyte)) [direct assay: PMID 24436304]